Target: TUBAL3
Organism: Homo sapiens
Identifier: A6NHL2
Protein name: Tubulin alpha chain-like 3

Regulation collected from pathway and interaction resources:
E2F4 (Transcription factor E2F4) regulates transcription of TUBAL3 [HTRIdb; PMID 17531812]

Intercellular roles and location: intracellular